Cadmium (part 12 of 30)
Mus musculus, Comparative Toxicogenomics Database, MeSH D002104

- [ITPR3 mutant form results in increased susceptibility to Cadmium] which results in increased expression of TNF mRNA (PMID 37047547)
- [Cadmium Chloride results in increased abundance of Cadmium] which results in increased expression of ITPRIPL1 mRNA (PMID 28111341)
- [Cadmium Chloride results in increased abundance of Cadmium] which results in decreased expression of ITSN1 mRNA (PMID 37236586)
- [Cadmium Chloride results in increased abundance of Cadmium] which results in decreased expression of ITSN2 mRNA (PMID 37236586)
- [Cadmium Chloride results in increased abundance of Cadmium] which results in increased expression of IVD mRNA (PMID 37236586)
- [Cadmium Chloride results in increased abundance of Cadmium] which results in increased expression of IVNS1ABP mRNA (PMID 28111341)
- [Cadmium Chloride results in increased abundance of Cadmium] which results in decreased expression of IWS1 mRNA (PMID 37236586)
- Dietary Fats promotes the reaction [Cadmium results in decreased expression of IZUMO3 mRNA] (PMID 36084736)
- [Cadmium Chloride results in increased abundance of Cadmium] which results in increased expression of IZUMO4 mRNA (PMID 37236586)
- [Cadmium Chloride results in increased abundance of Cadmium] which results in decreased expression of JADE1 mRNA (PMID 28111341)
- [Cadmium Chloride results in increased abundance of Cadmium] which results in increased expression of JADE1 mRNA (PMID 37236586)
- [Cadmium Chloride results in increased abundance of Cadmium] which results in increased expression of JADE3 mRNA (PMID 37236586)
- [Cadmium Chloride results in increased abundance of Cadmium] which results in decreased expression of JAG1 mRNA (PMID 37236586)
- [Cadmium co-treated with Dietary Fats] results in increased phosphorylation of JAK2 protein (PMID 34998821)
- [Cadmium Chloride results in increased abundance of Cadmium] which results in decreased expression of JAK3 mRNA (PMID 37325564)
- [Cadmium Chloride results in increased abundance of Cadmium] which results in decreased expression of JAM2 mRNA (PMID 28111341)
- [Cadmium Chloride results in increased abundance of Cadmium] which results in decreased expression of JCHAIN mRNA (PMID 37236586)
- [Cadmium Chloride results in increased abundance of Cadmium] which affects the expression of JMJD4 mRNA (PMID 28111341)
- [Cadmium Chloride results in increased abundance of Cadmium] which results in increased expression of JMJD4 mRNA (PMID 37236586)
- [Cadmium Chloride results in increased abundance of Cadmium] which results in increased expression of JRKL mRNA (PMID 37236586)
- Acetylcysteine inhibits the reaction [[Cadmium Chloride results in increased abundance of Cadmium] which results in increased expression of JUN mRNA] (PMID 30796935)
- Acetylcysteine inhibits the reaction [[Cadmium Chloride results in increased abundance of Cadmium] which results in increased expression of JUN protein] (PMID 30796935)
- Acetylcysteine inhibits the reaction [Cadmium results in increased expression of JUN mRNA] (PMID 32058163)
- Acetylcysteine inhibits the reaction [Cadmium results in increased expression of JUN protein] (PMID 32058163)
- Asian ginseng inhibits the reaction [[cadmium sulfate results in increased abundance of Cadmium] which results in increased expression of JUN mRNA] (PMID 36090678)
- [Cadmium Chloride results in increased abundance of Cadmium] which results in decreased expression of and results in increased phosphorylation of JUN protein (PMID 26408417)
- [Cadmium Chloride results in increased abundance of Cadmium] which results in decreased expression of JUN mRNA (PMID 37236586)
- [Cadmium Chloride results in increased abundance of Cadmium] which results in increased expression of JUN mRNA (PMID 30796935)
- [Cadmium Chloride results in increased abundance of Cadmium] which results in increased expression of JUN protein (PMID 30796935)
- [cadmium sulfate results in increased abundance of Cadmium] which results in increased expression of JUN mRNA (PMID 36090678)
- [Copper co-treated with Lead co-treated with Cadmium co-treated with Zinc co-treated with Mercury co-treated with Chromium co-treated with Manganese co-treated with Nickel] results in increased expression of JUN protein (PMID 28035397)
- Dexamethasone inhibits the reaction [[cadmium sulfate results in increased abundance of Cadmium] which results in increased expression of JUN mRNA] (PMID 36090678)
- O(2)-vinyl-1-(pyrrolidin-1-yl)diazen-1-ium-1,2-diolate inhibits the reaction [Cadmium results in increased expression of JUN mRNA] (PMID 15010501)
- Selenium inhibits the reaction [Cadmium results in increased expression of JUN mRNA] (PMID 32058163)
- Selenium inhibits the reaction [Cadmium results in increased expression of JUN protein] (PMID 32058163)
- [Cadmium Chloride results in increased abundance of Cadmium] which results in decreased expression of JUNB mRNA (PMID 37325564)
- [Cadmium Chloride results in increased abundance of Cadmium] which results in decreased expression of JUND mRNA (PMID 37236586)
- [Cadmium Chloride results in increased abundance of Cadmium] which results in increased expression of KALRN mRNA (PMID 37236586)
- [Cadmium Chloride results in increased abundance of Cadmium] which results in decreased expression of KANK3 mRNA (PMID 37325564)
- [Cadmium Chloride results in increased abundance of Cadmium] which results in decreased expression of KANSL1L mRNA (PMID 37236586)
- [Cadmium Chloride results in increased abundance of Cadmium] which results in increased expression of KANSL2 mRNA (PMID 28111341, 37236586)
- [Cadmium Chloride results in increased abundance of Cadmium] which affects the expression of KANSL3 mRNA (PMID 28111341)
- [Cadmium Chloride results in increased abundance of Cadmium] which results in decreased expression of KAT2A mRNA (PMID 37236586)
- [Cadmium Chloride results in increased abundance of Cadmium] which affects the expression of KAT6B mRNA (PMID 28111341)
- [Cadmium Chloride results in increased abundance of Cadmium] which results in decreased expression of KBTBD11 mRNA (PMID 37325564)
- [Cadmium Chloride results in increased abundance of Cadmium] which results in increased expression of KBTBD11 mRNA (PMID 37236586)
- [Cadmium Chloride results in increased abundance of Cadmium] which results in increased expression of KBTBD6 mRNA (PMID 28111341)
- [Cadmium Chloride results in increased abundance of Cadmium] which results in increased expression of KCNAB1 mRNA (PMID 37236586)
- [Cadmium Chloride results in increased abundance of Cadmium] which results in increased expression of KCNB1 mRNA (PMID 37236586)
- [Cadmium Chloride results in increased abundance of Cadmium] which results in decreased expression of KCNE4 mRNA (PMID 37325564)
- [Cadmium Chloride results in increased abundance of Cadmium] which results in decreased expression of KCNIP4 mRNA (PMID 37236586)
- [Cadmium Chloride results in increased abundance of Cadmium] which results in decreased expression of KCNK1 mRNA (PMID 37236586)
- [Cadmium Chloride results in increased abundance of Cadmium] which results in increased expression of KCNK12 mRNA (PMID 37325564)
- [Cadmium Chloride results in increased abundance of Cadmium] which results in decreased expression of KCNK3 mRNA (PMID 37325564)
- [Cadmium Chloride results in increased abundance of Cadmium] which results in decreased expression of KCNK5 mRNA (PMID 37325564)
- [Cadmium Chloride results in increased abundance of Cadmium] which results in increased expression of KCNK5 mRNA (PMID 37236586)
- [Cadmium Chloride results in increased abundance of Cadmium] which results in decreased expression of KCNQ5 mRNA (PMID 37325564)
- [Cadmium Chloride results in increased abundance of Cadmium] which results in decreased expression of KCTD12 mRNA (PMID 37236586)
- [Cadmium Chloride results in increased abundance of Cadmium] which results in increased expression of KCTD18 mRNA (PMID 37236586)
- [Cadmium Chloride results in increased abundance of Cadmium] which results in decreased expression of KCTD20 mRNA (PMID 37236586)
- [Cadmium Chloride results in increased abundance of Cadmium] which affects the expression of KCTD9 mRNA (PMID 37236586)
- [Cadmium Chloride results in increased abundance of Cadmium] which results in increased expression of KCTD9 mRNA (PMID 28111341)
- [Cadmium Chloride results in increased abundance of Cadmium] which results in decreased expression of KDM1A mRNA (PMID 37236586)
- [Cadmium Chloride results in increased abundance of Cadmium] which results in decreased expression of KDM2B mRNA (PMID 37236586)
- [Cadmium Chloride results in increased abundance of Cadmium] which results in decreased expression of KDM3A mRNA (PMID 28111341)
- [Cadmium Chloride results in increased abundance of Cadmium] which affects the expression of KDM5A mRNA (PMID 37236586)
- [Cadmium Chloride results in increased abundance of Cadmium] which results in decreased expression of KDM6A mRNA (PMID 37236586)
- [Cadmium Chloride results in increased abundance of Cadmium] which results in decreased expression of KDM6B mRNA (PMID 37325564)
- [Cadmium Chloride results in increased abundance of Cadmium] which results in increased expression of KEAP1 mRNA (PMID 28111341, 37236586)
- Hemin promotes the reaction [Cadmium results in decreased expression of KEAP1 protein] (PMID 31521246)
- SQSTM1 protein affects the reaction [Cadmium results in decreased expression of KEAP1 protein] (PMID 31521246)
- [Cadmium Chloride results in increased abundance of Cadmium] which results in decreased expression of KHDRBS1 mRNA (PMID 37236586)
- [Cadmium Chloride results in increased abundance of Cadmium] which results in increased expression of KHK mRNA (PMID 37236586)
- [Cadmium Chloride results in increased abundance of Cadmium] which results in decreased expression of KHNYN mRNA (PMID 37325564)
- [Cadmium Chloride results in increased abundance of Cadmium] which results in decreased expression of KIF11 mRNA (PMID 37236586)
- [Cadmium Chloride results in increased abundance of Cadmium] which results in decreased expression of KIF1C mRNA (PMID 37236586)
- [Cadmium Chloride results in increased abundance of Cadmium] which affects the expression of KIF20A mRNA (PMID 28111341)
- [Cadmium Chloride results in increased abundance of Cadmium] which results in increased expression of KIF21B mRNA (PMID 28111341)
- [Cadmium Chloride results in increased abundance of Cadmium] which results in increased expression of KIF26A mRNA (PMID 37236586)
- [Cadmium Chloride results in increased abundance of Cadmium] which results in decreased expression of KIF2A mRNA (PMID 37236586)
- [Cadmium Chloride results in increased abundance of Cadmium] which results in decreased expression of KIF5B mRNA (PMID 37236586)
- [Cadmium Chloride results in increased abundance of Cadmium] which results in increased expression of KIF5C mRNA (PMID 28111341)
- [Cadmium Chloride results in increased abundance of Cadmium] which results in decreased expression of KIFC2 mRNA (PMID 37325564)
- [Cadmium Chloride results in increased abundance of Cadmium] which results in decreased expression of KIRREL3 mRNA (PMID 37325564)
- [Cadmium Chloride results in increased abundance of Cadmium] which results in increased expression of KISS1R mRNA (PMID 37236586)
- [Cadmium Chloride results in increased abundance of Cadmium] which results in increased expression of KIT mRNA (PMID 37236586)
- [Cadmium Chloride results in increased abundance of Cadmium] which affects the splicing of KITL mRNA (PMID 28892167)
- [Cadmium Chloride results in increased abundance of Cadmium] which results in decreased expression of KLC4 mRNA (PMID 37325564)
- [Cadmium Chloride results in increased abundance of Cadmium] which results in increased expression of KLF10 mRNA (PMID 37236586)
- [Cadmium Chloride results in increased abundance of Cadmium] which affects the expression of KLF15 mRNA (PMID 37236586)
- [Cadmium Chloride results in increased abundance of Cadmium] which results in increased expression of KLF15 mRNA (PMID 37236586)
- [Cadmium Chloride results in increased abundance of Cadmium] which results in decreased expression of KLF3 mRNA (PMID 37236586)
- [Cadmium Chloride results in increased abundance of Cadmium] which results in decreased expression of KLF6 mRNA (PMID 37236586)
- [Cadmium Chloride results in increased abundance of Cadmium] which results in increased expression of KLF9 mRNA (PMID 37325564)
- [Cadmium Chloride results in increased abundance of Cadmium] which results in decreased expression of KLHDC10 mRNA (PMID 37236586)
- [Cadmium Chloride results in increased abundance of Cadmium] which results in decreased expression of KLHDC4 mRNA (PMID 37325564)
- [Cadmium Chloride results in increased abundance of Cadmium] which results in increased expression of KLHDC4 mRNA (PMID 37236586)
- [Cadmium Chloride results in increased abundance of Cadmium] which results in increased expression of KLHDC7A mRNA (PMID 37236586)
- [Cadmium Chloride results in increased abundance of Cadmium] which results in decreased expression of KLHL11 mRNA (PMID 37236586)
- [Cadmium Chloride results in increased abundance of Cadmium] which results in decreased expression of KLHL14 mRNA (PMID 28111341)
- [Cadmium Chloride results in increased abundance of Cadmium] which results in increased expression of KLHL17 mRNA (PMID 37236586)
- [Cadmium Chloride results in increased abundance of Cadmium] which results in decreased expression of KLHL2 mRNA (PMID 37236586)
- [Cadmium Chloride results in increased abundance of Cadmium] which results in decreased expression of KLHL23 mRNA (PMID 28111341)
- [Cadmium Chloride results in increased abundance of Cadmium] which results in increased expression of KLHL24 mRNA (PMID 37236586)
- [Cadmium Chloride results in increased abundance of Cadmium] which results in increased expression of KLHL34 mRNA (PMID 28111341)
- [Cadmium Chloride results in increased abundance of Cadmium] which results in increased expression of KLHL4 mRNA (PMID 37236586)
- [Cadmium Chloride results in increased abundance of Cadmium] which results in increased expression of KLHL42 mRNA (PMID 37236586)
- [Cadmium Chloride results in increased abundance of Cadmium] which results in decreased expression of KLHL7 mRNA (PMID 37236586)
- [Cadmium Chloride results in increased abundance of Cadmium] which results in increased expression of KLHL7 mRNA (PMID 37325564)
- Letrozole affects the reaction [Cadmium affects the expression of KLK1B21 mRNA] (PMID 35236366)
- [Cadmium Chloride results in increased abundance of Cadmium] which results in decreased expression of KLRA2 mRNA (PMID 37236586)
- [Cadmium Chloride results in increased abundance of Cadmium] which results in decreased expression of KMT2A mRNA (PMID 37325564)
- [Cadmium Chloride results in increased abundance of Cadmium] which results in decreased expression of KMT2C mRNA (PMID 37325564)
- [Cadmium Chloride results in increased abundance of Cadmium] which results in decreased expression of KMT2D mRNA (PMID 37325564)
- [Cadmium Chloride results in increased abundance of Cadmium] which results in increased expression of KMT5C mRNA (PMID 37236586)
- [Cadmium Chloride results in increased abundance of Cadmium] which results in decreased expression of KNOP1 mRNA (PMID 37236586)
- [Cadmium Chloride results in increased abundance of Cadmium] which results in increased expression of KNOP1 mRNA (PMID 28111341)
- [Cadmium Chloride results in increased abundance of Cadmium] which results in decreased expression of KPNA1 mRNA (PMID 37236586)
- [Cadmium Chloride results in increased abundance of Cadmium] which results in decreased expression of KPNA2 mRNA (PMID 37236586)
- [Cadmium Chloride results in increased abundance of Cadmium] which results in decreased expression of KPNA4 mRNA (PMID 37236586)
- [Cadmium Chloride results in increased abundance of Cadmium] which results in decreased expression of KPNB1 mRNA (PMID 37236586)
- [Cadmium Chloride results in increased abundance of Cadmium] which results in decreased expression of KRAS mRNA (PMID 37236586)
- [Cadmium Chloride results in increased abundance of Cadmium] which results in decreased expression of KRBA1 mRNA (PMID 28111341)
- [Cadmium Chloride results in increased abundance of Cadmium] which affects the expression of KRIT1 mRNA (PMID 28111341)
- [Neomycin co-treated with Ampicillin co-treated with Vancomycin co-treated with Metronidazole] inhibits the reaction [Cadmium results in increased expression of KRT19 mRNA] (PMID 35934034)
- [Cadmium Chloride results in increased abundance of Cadmium] which results in increased expression of KRT23 mRNA (PMID 37236586)
- [Cadmium Chloride results in increased abundance of Cadmium] which results in decreased expression of KRT25 mRNA (PMID 37325564)
- [Cadmium Chloride results in increased abundance of Cadmium] which results in increased expression of KRT8 mRNA (PMID 37236586)
- [Cadmium Chloride results in increased abundance of Cadmium] which results in increased expression of KRTAP10-20 mRNA (PMID 28111341)
- [Cadmium Chloride results in increased abundance of Cadmium] which results in decreased expression of KSR2 mRNA (PMID 37236586)
- [Cadmium Chloride results in increased abundance of Cadmium] which results in decreased expression of KTN1 mRNA (PMID 37236586)
- [Cadmium Chloride results in increased abundance of Cadmium] which results in increased expression of KXD1 mRNA (PMID 37236586)
- [Cadmium Chloride results in increased abundance of Cadmium] which results in decreased expression of KYNU mRNA (PMID 37236586)
- [Cadmium Chloride results in increased abundance of Cadmium] which results in increased expression of L1CAM mRNA (PMID 36114956)
- [Cadmium Chloride results in increased abundance of Cadmium] which results in decreased expression of L3HYPDH mRNA (PMID 37236586)
- [Cadmium Chloride results in increased abundance of Cadmium] which results in increased expression of LAD1 mRNA (PMID 37325564)
- [Cadmium Chloride results in increased abundance of Cadmium] which results in increased expression of LAMA1 mRNA (PMID 37236586)
- [Cadmium Chloride results in increased abundance of Cadmium] which results in increased expression of LAMA5 mRNA (PMID 37236586)
- [Cadmium Chloride results in increased abundance of Cadmium] which results in decreased expression of LAMB3 mRNA (PMID 37325564)
- TFE3 protein affects the reaction [Cadmium results in increased expression of LAMP1 mRNA] (PMID 30324847)
- [Cadmium Chloride results in increased abundance of Cadmium] which results in increased expression of LAMP2 protein (PMID 31862506)
- [Cadmium Chloride results in increased abundance of Cadmium] which results in increased expression of LAMTOR1 mRNA (PMID 37236586)
- [Cadmium Chloride results in increased abundance of Cadmium] which results in increased expression of LAMTOR4 mRNA (PMID 37236586)
- [Cadmium Chloride results in increased abundance of Cadmium] which results in decreased expression of LANCL2 mRNA (PMID 28111341)
- [Cadmium Chloride results in increased abundance of Cadmium] which results in increased expression of LARP1 mRNA (PMID 28111341)
- [Cadmium Chloride results in increased abundance of Cadmium] which results in decreased expression of LARS2 mRNA (PMID 37236586)
- [Cadmium Chloride results in increased abundance of Cadmium] which results in decreased expression of LATS1 mRNA (PMID 37236586)
- [Cadmium Chloride results in increased abundance of Cadmium] which results in increased expression of LBH mRNA (PMID 37236586)
- [Cadmium Chloride results in increased abundance of Cadmium] which results in increased expression of LBP mRNA (PMID 37325564)
- [Cadmium Chloride results in increased abundance of Cadmium] which results in decreased expression of LCMT2 mRNA (PMID 37236586)
- [Cadmium Chloride results in increased abundance of Cadmium] which results in increased expression of LCORL mRNA (PMID 37236586)
- [Cadmium Chloride results in increased abundance of Cadmium] which results in increased expression of LDB2 mRNA (PMID 37236586)
- [Cadmium Chloride results in increased abundance of Cadmium] which results in increased expression of LDHA mRNA (PMID 32917723)
- [Cadmium Chloride results in increased abundance of Cadmium] which results in increased expression of LDHA protein (PMID 34481905)
- [Cadmium Chloride results in increased abundance of Cadmium] which results in decreased expression of LDLR mRNA (PMID 32935165)
- [Cadmium Chloride results in increased abundance of Cadmium] which results in decreased expression of LDLR protein (PMID 32935165)
- [Cadmium Chloride results in increased abundance of Cadmium] which results in decreased expression of LDLRAD3 mRNA (PMID 37325564)
- [Cadmium Chloride results in increased abundance of Cadmium] which results in increased expression of LDLRAD4 mRNA (PMID 37236586)
- [Cadmium Chloride results in increased abundance of Cadmium] which results in decreased expression of LEF1 mRNA (PMID 28111341)
- [Cadmium Chloride results in increased abundance of Cadmium] which results in decreased expression of LENG8 mRNA (PMID 37325564)
- [Cadmium Chloride results in increased abundance of Cadmium] which results in decreased expression of LEO1 mRNA (PMID 37236586)
- [Cadmium Chloride results in increased abundance of Cadmium] which results in increased expression of LEPR mRNA (PMID 37325564)
- [Cadmium Chloride results in increased abundance of Cadmium] which results in decreased expression of LEPROTL1 mRNA (PMID 37236586)
- [Cadmium Chloride results in increased abundance of Cadmium] which results in increased expression of LFNG mRNA (PMID 37236586)
- [Cadmium Chloride results in increased abundance of Cadmium] which results in increased expression of LGALS9 mRNA (PMID 37236586)
- [Cadmium Chloride results in increased abundance of Cadmium] which results in decreased expression of LGALSL mRNA (PMID 37236586)
- [[Cadmium Chloride results in increased abundance of Cadmium] which co-treated with TNFSF11 protein] results in decreased expression of LGR4 mRNA (PMID 35772369)
- [[Cadmium Chloride results in increased abundance of Cadmium] which co-treated with TNFSF11 protein] results in decreased expression of LGR4 protein (PMID 35772369)
- [Cadmium Chloride results in increased abundance of Cadmium] which results in decreased expression of LGR4 mRNA (PMID 35772369)
- [Cadmium Chloride results in increased abundance of Cadmium] which results in decreased expression of LGR4 protein (PMID 35772369)
- [Cadmium Chloride results in increased abundance of Cadmium] which results in increased expression of LHB protein (PMID 28119612)
- Letrozole promotes the reaction [Cadmium results in increased expression of LHB protein] (PMID 35236366)
- Polydeoxyribonucleotides inhibits the reaction [[Cadmium Chloride results in increased abundance of Cadmium] which results in increased expression of LHB protein] (PMID 28119612)
- Letrozole inhibits the reaction [Cadmium results in decreased expression of LHCGR mRNA] (PMID 35236366)
- Letrozole inhibits the reaction [Cadmium results in decreased expression of LHCGR protein] (PMID 35236366)
- [Cadmium Chloride results in increased abundance of Cadmium] which results in increased expression of LHX2 mRNA (PMID 28111341)
- [Cadmium Chloride results in increased abundance of Cadmium] which results in increased expression of LHX6 mRNA (PMID 37236586)
- [Cadmium Chloride results in increased abundance of Cadmium] which results in decreased expression of LIFR mRNA (PMID 37236586)
- [Cadmium Chloride results in increased abundance of Cadmium] which results in increased expression of LIG1 mRNA (PMID 37236586)
- [Cadmium Chloride results in increased abundance of Cadmium] which affects the expression of LIG3 mRNA (PMID 28111341)
- [Cadmium Chloride results in increased abundance of Cadmium] which results in decreased expression of LILRA6 mRNA (PMID 37236586)
- [Cadmium Chloride results in increased abundance of Cadmium] which results in increased expression of LIMD2 mRNA (PMID 37325564)
- [Cadmium Chloride results in increased abundance of Cadmium] which results in increased expression of LINGO1 mRNA (PMID 37325564)
- [Cadmium Chloride results in increased abundance of Cadmium] which results in decreased expression of LIPC mRNA (PMID 37236586)
- [Cadmium Chloride results in increased abundance of Cadmium] which results in increased expression of LIPT1 mRNA (PMID 37236586)
- [Cadmium Chloride results in increased abundance of Cadmium] which results in increased expression of LLGL1 mRNA (PMID 37236586)
- [Cadmium Chloride results in increased abundance of Cadmium] which results in increased expression of LMAN1L mRNA (PMID 37325564)
- [Cadmium Chloride results in increased abundance of Cadmium] which results in increased expression of LMBR1 mRNA (PMID 37325564)
- [Cadmium Chloride results in increased abundance of Cadmium] which results in decreased expression of LMBR1L mRNA (PMID 37325564)
- [Cadmium Chloride results in increased abundance of Cadmium] which results in increased expression of LMF2 mRNA (PMID 37236586)
- [Cadmium Chloride results in increased abundance of Cadmium] which results in increased expression of LMNA mRNA (PMID 37236586)
- [Cadmium Chloride results in increased abundance of Cadmium] which results in increased expression of LMNB2 mRNA (PMID 37236586)
- [Cadmium Chloride results in increased abundance of Cadmium] which results in decreased expression of LMO4 mRNA (PMID 37236586)
- [Cadmium Chloride results in increased abundance of Cadmium] which results in decreased expression of LNCPINT mRNA (PMID 37236586)
- [Cadmium Chloride results in increased abundance of Cadmium] which results in increased expression of LONRF1 mRNA (PMID 37236586)
- [Cadmium Chloride results in increased abundance of Cadmium] which results in decreased expression of LONRF3 mRNA (PMID 37236586)
- [Cadmium Chloride results in increased abundance of Cadmium] which results in increased expression of LOXL1 mRNA (PMID 37236586)
- [Cadmium Chloride results in increased abundance of Cadmium] which results in increased expression of LOXL3 mRNA (PMID 37236586)
- [Cadmium Chloride results in increased abundance of Cadmium] which results in increased expression of LPAR1 mRNA (PMID 37325564)
- [Cadmium Chloride results in increased abundance of Cadmium] which results in increased expression of LPAR3 mRNA (PMID 37325564)
- [Cadmium Chloride results in increased abundance of Cadmium] which results in increased expression of LPAR5 mRNA (PMID 28111341)
- [Cadmium Chloride results in increased abundance of Cadmium] which results in increased expression of LPCAT2B mRNA (PMID 28111341)
- [Cadmium Chloride results in increased abundance of Cadmium] which results in increased expression of LPIN2 mRNA (PMID 37236586)
- [Cadmium Chloride results in increased abundance of Cadmium] which results in increased expression of LPL mRNA (PMID 38382403)
- [Cadmium Chloride results in increased abundance of Cadmium] which results in decreased expression of LRATD2 mRNA (PMID 37236586)
- [Cadmium Chloride results in increased abundance of Cadmium] which results in decreased expression of LRCH4 mRNA (PMID 37236586)
- [Cadmium Chloride results in increased abundance of Cadmium] which results in decreased expression of LRFN3 mRNA (PMID 37236586)
- [Cadmium Chloride results in increased abundance of Cadmium] which results in increased expression of LRG1 mRNA (PMID 37236586)
- [Cadmium Chloride results in increased abundance of Cadmium] which results in decreased expression of LRIF1 mRNA (PMID 37236586)
- [Cadmium Chloride results in increased abundance of Cadmium] which results in increased expression of LRIG2 mRNA (PMID 28111341)
- [Cadmium Chloride results in increased abundance of Cadmium] which results in increased expression of LRIT2 mRNA (PMID 37236586)
- [LRPAP1 protein affects the localization of LRP2 protein] which results in decreased uptake of Cadmium (PMID 22617749)
- NFE2L2 protein affects the reaction [Cadmium results in decreased expression of LRP2 mRNA] (PMID 31704714)
- [Cadmium Chloride results in increased abundance of Cadmium] which results in increased expression of LRP3 mRNA (PMID 37236586)
- [Cadmium Chloride results in increased abundance of Cadmium] which results in decreased expression of LRP4 mRNA (PMID 37325564)
- [Cadmium Chloride results in increased abundance of Cadmium] which results in increased expression of LRP4 mRNA (PMID 37236586)
- [Cadmium Chloride results in increased abundance of Cadmium] which results in decreased expression of LRP5 mRNA (PMID 37236586)
- [Cadmium Chloride results in increased abundance of Cadmium] which results in increased expression of LRRC14B mRNA (PMID 28111341)
- [Cadmium Chloride results in increased abundance of Cadmium] which results in decreased expression of LRRC20 mRNA (PMID 37236586)
- [Cadmium Chloride results in increased abundance of Cadmium] which results in increased expression of LRRC27 mRNA (PMID 28111341)
- [Cadmium Chloride results in increased abundance of Cadmium] which affects the expression of LRRC28 mRNA (PMID 37236586)
- [Cadmium Chloride results in increased abundance of Cadmium] which results in increased expression of LRRC32 mRNA (PMID 37236586)
- [Cadmium Chloride results in increased abundance of Cadmium] which results in decreased expression of LRRC39 mRNA (PMID 37236586)
- [Cadmium Chloride results in increased abundance of Cadmium] which results in increased expression of LRRC39 mRNA (PMID 37325564)
- [Cadmium Chloride results in increased abundance of Cadmium] which results in decreased expression of LRRC4 mRNA (PMID 28111341)
- [Cadmium Chloride results in increased abundance of Cadmium] which results in increased expression of LRRC40 mRNA (PMID 37325564)
- [Cadmium Chloride results in increased abundance of Cadmium] which results in decreased expression of LRRC47 mRNA (PMID 37236586)
- [Cadmium Chloride results in increased abundance of Cadmium] which results in decreased expression of LRRC4C mRNA (PMID 37236586)
